MNXR136493: rbs_386

Reaction: 2 L-cysteine (MNXM738068) = L-cystine (MNXM927)
Not balanced or not checked.
Compounds:
- L-cysteine (MNXM738068; chebi:35235), C3H7NO2S, charge 0, SMILES [NH3+][C@@H](CS)C(=O)[O-]
- L-cystine (MNXM927; chebi:35491), C6H12N2O4S2, charge 0, SMILES [NH3+][C@@H](CSSC[C@H]([NH3+])C(=O)[O-])C(=O)[O-]

The same reaction in each source database:
- ModelSEED rxn11118 (rbs_386): 2 H+ + L-Cystine = 2 L-Cysteine
